Glycerophospholipid metabolism in Methanosarcina mazei (strain ATCC BAA-159 / DSM 3647 / Goe1 / Go1 / JCM 11833 / OCM 88) (Methanosarcina frisia)

Class: Membrane lipid metabolism

Member: Geranylgeranylglyceryl phosphate synthase, gene MM_0943, UniProt Q8PYC0, EC 2.5.1.41
  sn-glycerol 1-phosphate + (2E,6E,10E)-geranylgeranyl diphosphate = sn-3-O-(geranylgeranyl)glycerol 1-phosphate + diphosphate [RHEA:23404]
  Cofactors: Mg(2+)
  Location: Cytoplasm
  Evidence for the pathway: by sequence model
Member: Digeranylgeranylglyceryl phosphate synthase, gene MM_2075, UniProt Q8PV96, EC 2.5.1.42
  sn-3-O-(geranylgeranyl)glycerol 1-phosphate + (2E,6E,10E)-geranylgeranyl diphosphate = 2,3-bis-O-(geranylgeranyl)-sn-glycerol 1-phosphate + diphosphate [RHEA:18109]
  Cofactors: Mg(2+)
  Location: Cell membrane; Multi-pass membrane protein
  Evidence for the pathway: by sequence model
Member: Digeranylgeranylglycerophospholipid reductase, gene MM_2499, UniProt Q8PU50, EC 1.3.7.11
  a 2,3-bis-O-(geranylgeranyl)-sn-glycerol 1-phospholipid + 8 reduced 2[4Fe-4S]-[ferredoxin] + 16 H(+) => a 2,3-bis-O-phytanyl-sn-glycerol 1-phospholipid + 8 oxidized 2[4Fe-4S]-[ferredoxin] [RHEA:54324]
  2,3-bis-O-(geranylgeranyl)-sn-glycerol 1-phosphate + 8 reduced 2[4Fe-4S]-[ferredoxin] + 16 H(+) => 2,3-bis-O-(phytanyl)-sn-glycerol 1-phosphate + 8 oxidized 2[4Fe-4S]-[ferredoxin] [RHEA:36159]
  a 2,3-bis-O-(geranylgeranyl)-sn-glycerol 1-phospholipid + 8 AH2 => a 2,3-bis-O-phytanyl-sn-glycerol 1-phospholipid + 8 A [RHEA:64376]
  CDP-2,3-bis-O-(geranylgeranyl)-sn-glycerol + 8 AH2 => CDP-2,3-bis-O-(phytanyl)-sn-glycerol + 8 A [RHEA:84207]
  archaetidylserine + 8 AH2 => 2,3-bis-O-phytanyl-sn-glycero-3-phospho-L-serine + 8 A [RHEA:84215]
  Cofactors: FAD
  Function: Is involved in the reduction of 2,3-digeranylgeranylglycerophospholipids (unsaturated archaeols) into 2,3-diphytanylglycerophospholipids (saturated archaeols) in the biosynthesis of archaeal membrane lipids. Catalyzes the formation of archaetidic acid (2,3-di-O-phytanyl-sn-glyceryl phosphate) from 2,3-di-O-geranylgeranylglyceryl phosphate (DGGGP) via the hydrogenation of each double bond of the isoprenoid chains. Is also probably able to reduce double bonds of geranyl groups in CDP-2,3-bis-O-(geranylgeranyl)-sn-glycerol and archaetidylserine, thus acting at various stages in the biosynthesis of archaeal membrane lipids.
  Evidence for the pathway: by sequence model
Member: CDP-archaeol synthase, gene carS (MM_0141), UniProt Q8Q0J5, EC 2.7.7.67
  2,3-bis-O-(geranylgeranyl)-sn-glycerol 1-phosphate + CTP + H(+) = CDP-2,3-bis-O-(geranylgeranyl)-sn-glycerol + diphosphate [RHEA:25690]
  Cofactors: Mg(2+)
  Location: Cell membrane; Multi-pass membrane protein
  Function: Catalyzes the formation of CDP-2,3-bis-(O-geranylgeranyl)-sn-glycerol (CDP-archaeol) from 2,3-bis-(O-geranylgeranyl)-sn-glycerol 1-phosphate (DGGGP) and CTP. This reaction is the third ether-bond-formation step in the biosynthesis of archaeal membrane lipids.
  Evidence for the pathway: by sequence model
Member: Glycerol-1-phosphate dehydrogenase [NAD(P)+], gene egsA (MM_0590), UniProt Q8PZA4, EC 1.1.1.261
  sn-glycerol 1-phosphate + NAD(+) = dihydroxyacetone phosphate + NADH + H(+) [RHEA:21412]
  sn-glycerol 1-phosphate + NADP(+) = dihydroxyacetone phosphate + NADPH + H(+) [RHEA:21416]
  Cofactors: Zn(2+)
  Location: Cytoplasm
  Function: Catalyzes the NAD(P)H-dependent reduction of dihydroxyacetonephosphate (DHAP or glycerone phosphate) to glycerol 1-phosphate (G1P). The G1P thus generated is used as the glycerophosphate backbone of phospholipids in the cellular membranes of Archaea.
  Evidence for the pathway: by sequence model
